Proposed model integrating viral and host biomarkers for disease severity and the effect of IFNB in HAM/TSP
CD80+ and CD86+ B cells as biomarkers and possible therapeutic targets in HTLV-1 associated myelopathy/tropical spastic paraparesis and multiple sclerosis. Soraya Maria Menezes, et al. J Neuroinflammation. 2014;11:18-18. PMC3922160, F9

Proposed model integrating viral and host biomarkers for disease severity and the effect of IFN-β in HAM/TSP. Viral tax could be driving the upregulation of CD80-expressing B cells in an IFN-γ/IRF-1 [,] or TNF/NF-κB [,,] dependent manner. HBZ downregulates tax [] and the NF-κB pathway [], thereby possibly downregulating CD80 expression. IFN-γ-producing CD4+CD25+CCR4+Foxp3- host cells [] could positively influence CD80 expression in a STAT-1/IRF-1-dependent manner. IFN-β induced downregulation of CD80 expression in B cells [] could be, in part, due to its antagonistic effect on IFN-γ [-] as well as modulation of cytokines (IL-10 and IL-12) [,] regulating IFN-γ. CD86 expression by IFN-β may be driven via STAT-1 or possibly via IL-10. HTLV-1-infected pDCs produce endogenous IFN-α [], which might upregulate B cell CD86 expression in vivo. The continuous arrows and inhibition lines indicate published data, while the discontinuous lines indicate hypothetical links drawn from this study. The proinflammatory molecules/cells are in shades of brown/red, while anti-inflammatory molecules/cells are in shades of green. Proposed biomarkers for HAM/TSP are enclosed in boxes.

Possible Homo sapiens genes, matched automatically to the figure's text: CD19, CD80, CD4, FOXP3, HBZ, REL, STAT1, CD86
